MNXR111642: R08061

Reaction: H(+) + N(6)-(dimethylallyl)adenosine 5'-diphosphate + phosphate = N(6)-(dimethylallyl)adenosine 5'-triphosphate + H2O
Mass and charge balanced.
Compounds:
- H(+) (MNXM1; mnx:PROTON), H, charge 1, SMILES [H+]
- N(6)-(dimethylallyl)adenosine 5'-diphosphate (MNXM2845; chebi:73533), C15H20N5O10P2, charge -3, SMILES CC(C)=CCNC1=NC=NC2=C1N=CN2[C@@H]1O[C@H](COP(=O)([O-])OP(=O)([O-])[O-])[C@@H](O)[C@H]1O
- phosphate (MNXM9; chebi:43474), HO4P, charge -2, SMILES [H]OP(=O)([O-])[O-]
- N(6)-(dimethylallyl)adenosine 5'-triphosphate (MNXM3671; chebi:73532), C15H20N5O13P3, charge -4, SMILES CC(C)=CCNC1=NC=NC2=C1N=CN2[C@@H]1O[C@H](COP(=O)([O-])OP(=O)([O-])OP(=O)([O-])[O-])[C@@H](O)[C@H]1O
- H2O (WATER; mnx:WATER), H2O, charge 0, SMILES [H]O[H]

The same reaction in each source database:
- KEGG R08061: Isopentenyladenosine-5'-triphosphate + H2O <=> Isopentenyladenosine-5'-diphosphate + Orthophosphate
- MetaCyc RXN-4309: N6-(Delta2-isopentenyl)-adenosine 5'-triphosphate + H2O => N6-(Delta2-isopentenyl)-adenosine 5'-diphosphate + phosphate + H+
- ModelSEED rxn07850 (R08061): H2O + Isopentenyl-ATP = Phosphate + H+ + Isopentenyl-ADP
- ModelSEED rxn33472 (RXN-4309; rxn1153_p): H2O + Isopentenyl-ATP = Phosphate + H+ + Isopentenyl-ADP
